Targeting the phosphoinositide 3-kinase (PI3K) pathway in cancer
PMC3142564

Candidate Homo sapiens genes, from OCR of the figure and alias matching: ERBB2, EGFR, MTOR
